One subsystem of hanpo-GEM, a genome-scale metabolic model of Ogataea polymorpha: 16 reactions and 21 genes.

- ATP + L-aspartate => 4-phospho-L-aspartate + ADP in the cytoplasm. aspartate kinase (EC 2.7.2.4), encoded by Hanpo2_76258. PMID 9315655.
- 4-phospho-L-aspartate + H+ + NADPH => L-aspartate 4-semialdehyde + NADP(+) + phosphate in the cytoplasm. aspartate-semialdehyde dehydrogenase (EC 1.2.1.11), encoded by Hanpo2_17263. PMID 2570346.
- H+ + L-aspartate 4-semialdehyde + NADH => L-homoserine + NAD in the cytoplasm. homoserine dehydrogenase (NADH) (EC 1.1.1.3), encoded by Hanpo2_15378. PMID 8500624, 11341914.
- H+ + L-aspartate 4-semialdehyde + NADPH => L-homoserine + NADP(+) in the cytoplasm. homoserine dehydrogenase (NADP) (EC 1.1.1.3), encoded by Hanpo2_15378. PMID 8500624.
- 2-oxoglutarate + acetyl-CoA + H2O => CoA + H+ + homocitrate in the nucleus. homocitrate synthase (EC 2.3.3.14), encoded by Hanpo2_17183 or Hanpo2_84565.
- 2-oxoglutarate + acetyl-CoA + H2O => CoA + H+ + homocitrate in the mitochondrion. homocitrate synthase (EC 2.3.3.14), encoded by Hanpo2_17183 or Hanpo2_84565.
- homocitrate <=> but-1-ene-1,2,4-tricarboxylic acid + H2O in the mitochondrion. 2-methylcitrate dehydratase (EC 4.2.1.36), encoded by Hanpo2_91171. PMID 5908136.
- but-1-ene-1,2,4-tricarboxylic acid + H2O <=> homoisocitrate in the mitochondrion. homoacontinate hydratase (EC 4.2.1.36), encoded by Hanpo2_17490 or Hanpo2_86856 or Hanpo2_91171. PMID 2507177.
- homoisocitrate + NAD => 2-oxoadipic acid + CO2 + H+ + NADH in the mitochondrion. homoisocitrate dehydrogenase (EC 1.1.1.87), encoded by Hanpo2_17429 or Hanpo2_92893 or Hanpo2_95351. PMID 10714900.
- 2-oxoadipic acid + L-glutamate <=> 2-oxoglutarate + L-2-aminoadipate in the cytoplasm. 2-aminoadipate transaminase (EC 2.6.1.39, 2.6.1.57, 2.6.1.7), encoded by Hanpo2_100208 or Hanpo2_15646 or Hanpo2_17449 or Hanpo2_81781 or Hanpo2_98096. PMID 10714900, 19342587.
- 2-oxoglutarate + L-phenylalanine <=> keto-phenylpyruvate + L-glutamate in the cytoplasm. phenylalanine transaminase (EC 2.6.1.39, 2.6.1.57), encoded by Hanpo2_17449 or Hanpo2_98096 or OLD_rhto_RHTO_01136. PMID 9491082, 9491083.
- H+ + L-allysine + L-glutamate + NADPH => H2O + L-saccharopine + NADP(+) in the cytoplasm. saccharopine dehydrogenase (NADP, L-glutamate forming) (EC 1.5.1.10), encoded by Hanpo2_77849. PMID 3123231.
- H2O + L-saccharopine + NAD => 2-oxoglutarate + H+ + L-lysine + NADH in the cytoplasm. saccharopine dehydrogenase (NAD, L-lysine forming) (EC 1.5.1.7), encoded by Hanpo2_103592. PMID 3928261.
- 2-oxoglutarate + L-tryptophan => indole-3-pyruvate + L-glutamate in the cytoplasm. tryptophan transaminase (EC 2.6.1.39, 2.6.1.57), encoded by Hanpo2_17449 or Hanpo2_98096 or OLD_rhto_RHTO_01136. PMID 9491082, 9491083.
- 3-(4-hydroxyphenyl)pyruvate + L-glutamate <=> 2-oxoglutarate + L-tyrosine in the cytoplasm. tyrosine transaminase (EC 2.6.1.39, 2.6.1.57), encoded by Hanpo2_17449 or Hanpo2_98096 or OLD_rhto_RHTO_01136. PMID 9491082, 9491083.
- ATP + H+ + L-2-aminoadipate + NADPH => AMP + diphosphate + L-allysine + NADP(+) in the cytoplasm. L-aminoadipate-semialdehyde dehydrogenase (NADPH) (EC 1.2.1.31, 1.2.1.95, 2.7.8.7), encoded by Hanpo2_15468 and OLD_sce_YGL154C. PMID 3928261.

Subsystem: Lysine biosynthesis